MNXR197501: reaction in the MetaNetX namespace

Reaction: S-adenosyl-L-homocysteine (MNXM1102167) + equisetin (MNXM1368280) + H(+) (MNXM1) = S-adenosyl-L-methionine (MNXM1363767) + trichosetin (MNXM1368250)
Mass and charge balanced.
Compounds:
- S-adenosyl-L-homocysteine (MNXM1102167; chebi:57856), C14H20N6O5S, charge 0, SMILES NC1=NC=NC2=C1N=CN2[C@@H]1O[C@H](CSCC[C@H]([NH3+])C(=O)[O-])[C@@H](O)[C@H]1O
- equisetin (MNXM1368280; chebi:142060), C22H30NO4, charge -1, SMILES C/C=C/[C@@H]1C=C[C@@H]2C[C@H](C)CC[C@H]2[C@]1(C)/C([O-])=C1\C(=O)[C@H](CO)N(C)C1=O
- H(+) (MNXM1; mnx:PROTON), H, charge 1, SMILES [H+]
- S-adenosyl-L-methionine (MNXM1363767; chebi:59789), C15H23N6O5S, charge 1, SMILES C[S+](CC[C@H]([NH3+])C(=O)[O-])C[C@H]1O[C@@H](N2C=NC3=C2N=CN=C3N)[C@H](O)[C@@H]1O
- trichosetin (MNXM1368250; chebi:142061), C21H28NO4, charge -1, SMILES C/C=C/[C@@H]1C=C[C@@H]2C[C@H](C)CC[C@H]2[C@]1(C)/C([O-])=C1/C(=O)N[C@@H](CO)C1=O
EC numbers: 2.1.1

The same reaction in each source database:
- MetaCyc RXN-16694: S-adenosyl-L-methionine + trichosetin => equisetin + S-adenosyl-L-homocysteine + H+
- Rhea 57648: trichosetin + S-adenosyl-L-methionine = equisetin + S-adenosyl-L-homocysteine + H(+)
